MEX3D (Homo sapiens): relations recorded in Comparative Toxicogenomics Database

MEX3D is affected by Arsenic Trioxide [PMID 22521957]; FR900359 [PMID 37730182]; Licochalcone B [PMID 33647349]; N(alpha)-methyl-L-tryptophan [PMID 31054353]; aflatoxin B1 [PMID 30157460]; atrazine [PMID 22378314]; benzo[a]pyrene [PMID 27901495]; bisphenol A [PMID 23146750, 30816183]; bortezomib [PMID 20977926]; cadmium atom [PMID 24376830]; caffeine [PMID 35688186]; cisplatin [PMID 27392435, 27594783]; cobalt dichloride [PMID 19320972]; cyclosporin A [PMID 27989131]; doxorubicin [PMID 29803840]; endosulfan [PMID 26615145]; ivermectin [PMID 32959892]; menadione [PMID 20044591]; methyl methanesulfonate [PMID 23649840]; methylmercury chloride [PMID 23179753]; paracetamol [PMID 29067470]; pinosylvin [PMID 23333577]; ribonucleotide; sodium arsenite [PMID 30528433]; sunitinib [PMID 31533062].
MEX3D is affected by thapsigargin [PMID 22378314]; tunicamycin [PMID 22378314]; valproic acid [PMID 29154799].